Pathway figure: Signal integration during the shade-avoidance response
Paper: Unraveling the paradoxes of plant hormone signaling integration. Yvon Jaillais, et al. Nat Struct Mol Biol. ;17(6):642-645. PMC3166629, F3

Caption: Signal integration during the shade-avoidance response. (a) Comparison of a tomato plant grown under sunlight (left) with a high R:FR ratio and a tomato plant grown under vegetative shade (right) with a low R:FR ratio. (b) Hormone and light pathway interaction in response to white light (high R:FR, left) and shade (low R:FR, right).
